brd3a (ZFIN:ZDB-GENE-030131-6141)
Organism: Danio rerio
Type: Gene Ontology causal activity model

Annotated activities:
- brd3a acts causally upstream of or within thrombocyte differentiation [mutant phenotype: PMID 25010335]